MNXR166198: reaction in the MetaNetX namespace

Reaction: NADH (MNXM10) + H(+) (MNXM1) + presqualene diphosphate (MNXM738581) = diphosphate (MNXM11) + squalene (MNXM1363956) + NAD(+) (MNXM8)
Mass and charge balanced.
Compounds:
- NADH (MNXM10; chebi:57945), C21H27N7O14P2, charge -2, SMILES NC(=O)C1=CN([C@@H]2O[C@H](COP(=O)([O-])OP(=O)([O-])OC[C@H]3O[C@@H](N4C=NC5=C4N=CN=C5N)[C@H](O)[C@@H]3O)[C@@H](O)[C@H]2O)C=CC1
- H(+) (MNXM1; mnx:PROTON), H, charge 1, SMILES [H+]
- presqualene diphosphate (MNXM738581; chebi:57310), C30H49O7P2, charge -3, SMILES CC(C)=CCC/C(C)=C/CC/C(C)=C/[C@H]1[C@H](COP(=O)([O-])OP(=O)([O-])[O-])[C@@]1(C)CC/C=C(\C)CCC=C(C)C
- diphosphate (MNXM11; chebi:33019), HO7P2, charge -3, SMILES [H]OP(=O)([O-])OP(=O)([O-])[O-]
- squalene (MNXM1363956; chebi:15440), C30H50, charge 0, SMILES CC(C)=CCC/C(C)=C/CC/C(C)=C/CC/C=C(\C)CC/C=C(\C)CCC=C(C)C
- NAD(+) (MNXM8; chebi:57540), C21H26N7O14P2, charge -1, SMILES NC(=O)C1=CC=C[N+]([C@@H]2O[C@H](COP(=O)([O-])OP(=O)([O-])OC[C@H]3O[C@@H](N4C=NC5=C4N=CN=C5N)[C@H](O)[C@@H]3O)[C@@H](O)[C@H]2O)=C1

The same reaction in each source database:
- Rhea 22228: presqualene diphosphate + NADH + H(+) = squalene + diphosphate + NAD(+)
